Disease: acute myelogenous leukemia
Species: Mus musculus
Database: PhosphoSitePlus disease-associated sites

Proteins with increased modification (1):
- Lyn (Lyn proto-oncogene, Src family tyrosine kinase): Y194-p increased; PMID 25587033

Proteins with decreased modification (1):
- Ctnnb1 (catenin beta 1): S37-p decreased (The development of LSCs led to decreased nuclear phosphorylation of beta-catenin S37 and T41.); T41-p decreased (The development of LSCs led to decreased nuclear phosphorylation of beta-catenin S37 and T41.); PMID 21156284

Proteins with other changes (1):
- Myb (Myb proto-oncogene, transcription factor): S11-p deletion of site; S12-p deletion of site; PMID 2157164
